Pathway figure: Model for the regulation of long-term drought responses in Q
Paper: RNA-Seq and Gene Network Analysis Uncover Activation of an ABA-Dependent Signalosome During the Cork Oak Root Response to Drought. Alexandre P. Magalhães, et al. Front Plant Sci. 2015;6:1195. PMC4707443, F7
Automatic matches of the figure's words to Homo sapiens gene names (unchecked): SFRP4, SPINT1, SPINT2, KRT31, ARHGAP45, AKAP13, RPN1, ITM2B, NCBP1

Caption: Model for the regulation of long-term drought responses in Q. suber roots, where ABF-dependent signaling pathway components are up-regulated in roots exposed to long-term drought. (A) Functional network (functional features on Cytoscape), based on known Arabidopsis ABF-dependent signaling components (; ), cross-referenced against the complete DEG functional network. Edge thickness represents normalized link weights and edge color indicates physical interaction (magenta), predicted interaction (orange), shared protein domain (light green) and co-expression (purple). Node color represents expression in Log2 of fold change, while border color represents different classes of signaling components. (B) Schematic model of the proposed ABF-dependent signaling cascade: colors refer to different Arabidopsis signaling cascade components (gene name plus AGI code), while brackets highlight matching Quercus ID unigenes, found in the present analysis to be differentially expressed. Low water availability induces ABA production, which is recognized by the PYR/PYL/RCAR receptors. PYR/PYL/RCAR’s structural conformation changes after binding to ABA, thus recruiting Protein Phosphatase 2C (PP2C) phosphatases. PP2Cs are unavailable to dephosphorylate SnRK2 kinases. Phosphorylated (active) SnRK2s activate AREB/ABF transcription factors (TFs), which recognize ABRE cis-element motifs, mediating induction of stress-related gene expression (e.g., RD29b and NCED3). Other TF families are also likely to play a role in drought-signaling, including ANAC, AP2/EREB, MYB and WRKY TFs.
